MNXR120898: 3alpha-hydroxycholanate dehydrogenase (NADP(+))

Reaction: H(+) + 3-oxochenodeoxycholate + NADPH = NADP(+) + chenodeoxycholate
Mass and charge balanced.
Compounds:
- H(+) (MNXM1; mnx:PROTON), H, charge 1, SMILES [H+]
- 3-oxochenodeoxycholate (MNXM29374; chebi:87731), C24H37O4, charge -1, SMILES C[C@H](CCC(=O)[O-])[C@H]1CC[C@H]2[C@@H]3[C@H](O)C[C@@H]4CC(=O)CC[C@]4(C)[C@H]3CC[C@]12C
- NADPH (MNXM738702; chebi:57783), C21H26N7O17P3, charge -4, SMILES NC(=O)C1=CN([C@@H]2O[C@H](COP(=O)([O-])OP(=O)([O-])OC[C@H]3O[C@@H](N4C=NC5=C4N=CN=C5N)[C@H](OP(=O)([O-])[O-])[C@@H]3O)[C@@H](O)[C@H]2O)C=CC1
- NADP(+) (MNXM5; chebi:58349), C21H25N7O17P3, charge -3, SMILES NC(=O)C1=CC=C[N+]([C@@H]2O[C@H](COP(=O)([O-])OP(=O)([O-])OC[C@H]3O[C@@H](N4C=NC5=C4N=CN=C5N)[C@H](OP(=O)([O-])[O-])[C@@H]3O)[C@@H](O)[C@H]2O)=C1
- chenodeoxycholate (MNXM727182; chebi:36234), C24H39O4, charge -1, SMILES C[C@H](CCC(=O)[O-])[C@H]1CC[C@H]2[C@@H]3[C@H](O)C[C@@H]4C[C@H](O)CC[C@]4(C)[C@H]3CC[C@]12C
EC numbers: 1.1.1.392 (3alpha-hydroxycholanate dehydrogenase (NADP(+)))

The same reaction in each source database:
- MetaCyc RXN-17413: chenodeoxycholate + NADP+ = 7alpha-hydroxy-3-oxo-5beta-cholanate + NADPH + H+
- Rhea 47504: chenodeoxycholate + NADP(+) = 3-oxochenodeoxycholate + NADPH + H(+)
- ModelSEED rxn47026: NADP + Chenodiol = NADPH + H+ + 7alpha-hydroxy-3-oxo-5beta-cholanate
